Bacillus subtilis 168: enzymatic reactions outside pathways, EC 2.5

Source: BsubCyc

Reactions:
- di-trans,di-cis-pentaprenyl diphosphate + isopentenyl diphosphate <=> di-trans,poly-cis-hexaprenyl diphosphate + diphosphate (EC 2.5.1.31; RXN-8994)
   enzyme: undecaprenyl pyrophosphate synthase, encoded by uppS (BSU16530)
- di-trans,poly-cis-octaprenyl diphosphate + isopentenyl diphosphate <=> di-trans,poly-cis-nonaprenyl diphosphate + diphosphate (EC 2.5.1.31; RXN-8997)
   enzyme: undecaprenyl pyrophosphate synthase, encoded by uppS (BSU16530)
- (2E,6E)-farnesyl diphosphate + isopentenyl diphosphate <=> 2-cis,6-trans,10-trans-geranylgeranyl diphosphate + diphosphate (EC 2.5.1; RXN0-5180)
   enzyme: undecaprenyl pyrophosphate synthase, encoded by uppS (BSU16530)
- 2-cis,6-trans,10-trans-geranylgeranyl diphosphate + isopentenyl diphosphate <=> di-trans,di-cis-pentaprenyl diphosphate + diphosphate (EC 2.5.1.31; RXN-8993)
   enzyme: undecaprenyl pyrophosphate synthase, encoded by uppS (BSU16530)
- di-trans,poly-cis-heptaprenyl diphosphate + isopentenyl diphosphate <=> di-trans,poly-cis-octaprenyl diphosphate + diphosphate (EC 2.5.1.31; RXN-8996)
   enzyme: undecaprenyl pyrophosphate synthase, encoded by uppS (BSU16530)
- geranylgeranyl diphosphate + 3 isopentenyl diphosphate <=> all-trans-heptaprenyl diphosphate + 3 diphosphate (EC 2.5.1; RXN-11458)
   enzyme: heptaprenyl diphosphate synthase, encoded by hepT (BSU22740) + hepS (BSU22760)
- 2 (2E,6E)-farnesyl diphosphate <=> presqualene diphosphate + diphosphate (EC 2.5.1.103; RXN-12263)
   enzyme: squalene synthase, encoded by yisP (BSU10810)
- di-trans,poly-cis-hexaprenyl diphosphate + isopentenyl diphosphate <=> di-trans,poly-cis-heptaprenyl diphosphate + diphosphate (EC 2.5.1.31; RXN-8995)
   enzyme: undecaprenyl pyrophosphate synthase, encoded by uppS (BSU16530)
- di-trans,poly-cis-nonaprenyl diphosphate + isopentenyl diphosphate <=> di-trans,poly-cis-decaprenyl diphosphate + diphosphate (EC 2.5.1.31; RXN-8998)
   enzyme: undecaprenyl pyrophosphate synthase, encoded by uppS (BSU16530)
- cob(I)yrinate a,c-diamide + ATP <=> adenosyl-cobyrinate a,c-diamide + PPPi (EC 2.5.1.17; R344-RXN)
   enzyme: ATP:cob(I)alamin adenosyltransferase, encoded by yvqK (BSU33150)
- cobinamide + ATP <=> adenosylcobinamide + PPPi (EC 2.5.1.17; BTUR2-RXN)
   enzyme: ATP:cob(I)alamin adenosyltransferase, encoded by yvqK (BSU33150)
- sn-glycerol 1-phosphate + geranylgeranyl diphosphate <=> 3-(O-geranylgeranyl)-sn-glycerol 1-phosphate + diphosphate (EC 2.5.1.41; 2.5.1.41-RXN)
   enzyme: (S)-3-O-geranylgeranylglyceryl phosphate synthase, encoded by pcrB (BSU06600)
- dimethylallyl diphosphate + an adenosine37 in tRNA <=> N6-(3-methylbut-2-en-1-yl)-adenosine37 in tRNA + diphosphate (EC 2.5.1.75; RXN0-6274)
   enzyme: tRNA isopentenylpyrophosphate transferase, encoded by miaA (BSU17330)
